Relations of Homo sapiens LINC01224 in Comparative Toxicogenomics Database, through Pathway Commons

LINC01224 is affected by acrylamide [PMID 32763439]; diallyl disulfide [PMID 36758788]; formaldehyde [PMID 27905399]; methylisothiazolinone [PMID 31629900]; perfluorooctanoic acid [PMID 36326898]; sodium arsenite [PMID 34032870]; triclosan [PMID 30510588].